Pathway figure: Schematic representation of the potential disruption of the hepatic GHR-JAK2-STAT5b signal transduction pathway by TCDD
Paper: Aryl hydrocarbon receptor-dependence of dioxin’s effects on constitutive mouse hepatic cytochromes P450 and growth hormone signaling components. Chunja Lee, et al. Can J Physiol Pharmacol. ;90(10):1354-1363. PMC3515668, F1
Text mining of the figure suggests these Homo sapiens genes: GHR, AHR, JAK2, SOCS3

Caption: Schematic representation of the potential disruption of the hepatic GHR-JAK2-STAT5b signal transduction pathway by TCDD. GH, secreted from the pituitary gland in a pulsatile fashion in male rodents, triggers dimerization of the cell-surface GHR, followed by recruitment and activation of the tyrosine kinase JAK2, and phosphorylation of a specific tyrosine residue in STAT5b. A STAT5b homodimer forms via symmetrical and mutual SH2-phosphotyrosine interactions, and this dimer translocates to the nucleus and binds to specific DNA response elements to influence the expression of STAT5b target genes such as Cyp2d9, Cis, and Mup2. TCDD diffuses through the plasma membrane and may disrupt this signaling pathway via AHR-dependent or AHR-independent mechanisms. We also assessed whether TCDD’s effects were accompanied by induction of two hepatic inflammatory markers (SAP and SOCS3).
